YARS2 (Homo sapiens): relations recorded in Comparative Toxicogenomics Database

YARS2 is affected by 2-deoxy-D-glucose [PMID 33770205]; 5-fluorouracil [PMID 33770205]; Bisphenol B [PMID 34186270]; N(alpha)-methyl-L-tryptophan [PMID 31054353]; aflatoxin B1 [PMID 27153756]; alpha phellandrene [PMID 25075043]; arsenite(3-) [PMID 23974009]; atrazine [PMID 22378314]; bisphenol A [PMID 31601247]; bisphenol F [PMID 34186270]; camptothecin [PMID 33770205]; copper(II) sulfate [PMID 19549813]; hydrogen peroxide [PMID 20044591]; isotretinoin [PMID 20436886]; ivermectin [PMID 32959892]; lipopolysaccharide [PMID 31059760]; paracetamol [PMID 25704631, 31059760]; perfluorooctanoic acid [PMID 26879310]; quercetin [PMID 21632981]; ribonucleotide; thapsigargin [PMID 22378314, 33770205]; trichostatin A [PMID 28542535]; tunicamycin [PMID 22378314, 33770205]; valproic acid [PMID 21427059, 23179753, 25979313]; vorinostat [PMID 22083351].